Organism: Homo sapiens
Source: CORUM
Cell line: HEK 293T cells
Purification: anti tag coimmunoprecipitation; molecular sieving; ion exchange chromatography
Reference: PMID 14734561

Subunits (4):
- PARP1 (poly(ADP-ribose) polymerase 1): Poly [ADP-ribose] polymerase 1
- WRN (WRN RecQ like helicase): Bifunctional 3'-5' exonuclease/ATP-dependent helicase WRN
- XRCC5 (X-ray repair cross complementing 5): X-ray repair cross-complementing protein 5
- XRCC6 (X-ray repair cross complementing 6): X-ray repair cross-complementing protein 6

Complex: WRN-Ku70-Ku80-PARP1 complex
Poly-(ADP-ribosyl)ation of Ku70/80 complex by PARP1 decreases the DNA-binding affinity of the complex and reduces its ability to stimulate WRN exonuclease. This indicates that the modification of Ku70/80 by PARP-1 plays a role in the regulation of the exonucleolytic activity of WRN.
Synonyms: PARP1-WRN-XRCC5-XRCC6 complex
Functions: DNA binding; nucleus; DNA repair; DNA damage response; 3'-5' exonuclease activity; regulation of exonuclease activity
